MNXR151488: reaction in the MetaNetX namespace

Reaction: Ala-Tyr + H2O = alanine + L-tyrosine
Mass and charge balanced.
EC numbers: 3.4.13

The same reaction in each source database:
- SABIO-RK 10586: H2O + Ala-Tyr = Alanine + Tyrosine
